Glycan: GM3
KEGG glycan G00108
Also called: Hematoside; (Gal)1 (Glc)1 (Neu5Ac)1 (Cer)1

Properties
Mass: 615.5 (Cer)
Composition: (Gal)1 (Glc)1 (Neu5Ac)1 (Cer)1

Pathways
Glycosphingolipid biosynthesis - ganglio series (map00604)
Metabolic pathways (map01100)

Modules
Glycosphingolipid biosynthesis, ganglio series, LacCer => GT3 (M00069)

Networks
Sphingolipid degradation (nt06014)
Lysosome (nt06551)

Classification
Lipids > SP  Sphingolipids > SP06 Acidic glycosphingolipids > SP0601 Gangliosides
Cancer-associated carbohydrates [br08441.html] > Glycosphingolipid

Comment
Same as: C04730

Cross-references
CCSD:
207 247 248 249 250 1750 2291 2378 2379 2380 3580 3690 4039 5118 5167 5572 5639 5655 5671 6043 6277 6853 7452 7519 8132 8204 8270 8367 8471 8653 9150 9317 9911 9955 10294 10301 10708 11325 11389 11571 11591 11598 11601 11608 11662 14054 14068 14433 14440 14492 14563 14726 14869 15351 16228 16237 16276 16363 16549 16572 16683 16874 16893 17020 17105 17464 17689 17968 17993 18560 18627 18939 18955 19080 19179 19360 19365 20347 20355 20452 20463 20731 20801 20985 21331 21341 21512 21715 21767 21801 22088 22167 22204 22997 23081 23653 23858 23881 23899 23908 23941 24102 24249 24356 24648 24773 24819 24962 24981 25133 25280 25311 25322 25332 25354 25404 25410 25443 25446 25524 25542 25585 25662 25758 25866 25898 25915 25922 25942 25945 25956 25963 25983 26004 26014 26024 26066 26273 26402 26599 26610 26666 26739 26922 27242 27250 27259 27328 27446 27453 27469 27530 27554 27557 27599 27646 27661 27670 27857 28119 28234 28322 28487 28499 28548 28552 29289 29399 29473 29568 29606 29790 29903 29911 29953 29960 29995 30641 30644 30743 30744 30782 30926 31634 31675 31693 32037 32080 32087 32224 32408 32529 32556 32583 32682 32702 32745 32767 32786 32842 32850 32879 32896 32907 33056 33188 33241 33325 33338 33522 33630 33651 33678 33808 33823 33942 34099 34657 34680 34689 34695 34747 34754 34811 34819 34856 34886 34893 34903 34905 34931 35153 35256 35309 35318 35329 35355 35379 35386 35393 35409 35421 35463 35474 35486 35494 35523 35542 35546 35557 35565 35573 35629 35656 35798 35854 35914 35929 36109 36138 36169 36228 36384 36409 36466 36475 36565 36633 36653 36843 36861 36864 36888 36897 36922 36935 36957 36979 36995 37001 37021 37029 37056 37073 37075 37081 37098 37217 37257 37258 37339 37366 37605 37618 37623 37638 38063 38064 38077 38081 38088 38114 38298 38333 38405 38406 38538 38630 39200 39204 39387 39432 39526 39660 39784 40325 40332 40361 40452 40563 40681 40730 40803 41009 41103 41128 41191 41873 41883 41909 41927 42035 42043 42053 42204 42700 42735 42937 42959 43025 43353 43390 43498 43574 43607 43836 44042 44069 44083 44190 44426 44497 44501 44598 44625 44694 44801 44806 44822 44852 44880 44896 44898 44900 44904 44928 44939 44956 44961 44985 45074 45132 45140 45157 45163 45165 45245 45252 45292 45310 45356 45663 45720 46030 46036 46053 46264 46366 46410 46526 46537 46700 46770 46806 46843 46863 46986 47078 47207 47333 47374 47393 47406 47427 47523 47628 47663 47692 47695 47710 47723 47737 47750 47854 47928 47959 47999 48172 48206 48209 48251 48355 48371 48415 48416 48421 48431 48535 48578 48598 48897 48902 48926 48937 48939 49474 49501 50110 50168 50210 50264 50700 50793
GlyTouCan: G91237TK
LIPIDMAPS: LMSP0601AJ00
JCGGDB: JCGG-STR005020
GlycoEpitope: EP0053 EP0301 EP0304 EP0305

References
Larson G et al. Degradation of human intestinal glycosphingolipids by extracellular glycosidases from mucin-degrading bacteria of the human fecal flora. J Biol Chem 263:10790-8 (1988) PMID:3392043
Ideo H et al. Galectin-4 binds to sulfated glycosphingolipids and carcinoembryonic antigen in patches on the cell surface of human colon adenocarcinoma cells. J Biol Chem 280:4730-7 (2005) PMID:15546874
